Reaction catalysed:
- 6-sulfo-D-fucose + NAD(+) = 6-deoxy-6-sulfo-D-galactono-1,5-lactone + NADH + H(+)
Rhea reactions: 6-sulfo-D-fucose + NAD(+) = 6-deoxy-6-sulfo-D-galactono-1,5-lactone + NADH + H(+) (RHEA:86343)
Pathways recorded on its proteins:
- Carbohydrate degradation (1)

Swiss-Prot proteins (1 in 1 organisms):
- Paracoccus wurundjeri: sfcH (P0DY84)

This is EC 1.1.1.444, sulfofucose 1-dehydrogenase.
Other names: sulfofucose dehydrogenase
Class: Oxidoreductases (EC 1.-.-.-) > Acting on the CH-OH group of donors (EC 1.1.-.-) > With NAD(+) or NADP(+) as acceptor (EC 1.1.1.-)
Comments:
- This enzyme, characterized from the bacterium Paracoccus wurundjeri strain Merri, participates in a sulfofucose degradation pathway.
- Activity with NADP(+) is 28% of that with NAD(+).
- cf. EC 1.1.1.390.
